NUP93: innate immunity interactions
Curated in InnateDB. Organism: Homo sapiens.

ADRB2 interacts with NUP93 (physical association). coimmunoprecipitation, epithelial cell, embryonic kidney cell line, PMID 23798571; affinity chromatography technology, PMID 23798571
EED interacts with NUP93 (physical association). anti bait coimmunoprecipitation, epithelial cell, prostate gland, PMID 24457600; affinity chromatography technology, PMID 24457600
RNF2 interacts with NUP93 (physical association). anti bait coimmunoprecipitation, epithelial cell, prostate gland, PMID 24457600; affinity chromatography technology, PMID 24457600
SUZ12 interacts with NUP93 (physical association). anti bait coimmunoprecipitation, epithelial cell, prostate gland, PMID 24457600; affinity chromatography technology, PMID 24457600